MNXR150407: deoxyribocyclobutadithymine thymine-lyase

Reaction: Two thymine residues (in DNA) (MNXM1101899) = T-T dimer (MNXM727950)
Not balanced or not checked.
EC numbers: 4.1.99.3 (deoxyribodipyrimidine photo-lyase)

The same reaction in each source database:
- ModelSEED rxn14210 (deoxyribocyclobutadithymine thymine-lyase; R08765): T-T dimer = Two thymine residues (in DNA)
